NrdR regulon
Bacillus cereus ATCC 14579, RegPrecise 3

Biological process: Deoxyribonucleotide biosynthesis
Effector: Deoxyribonucleotides
Regulator family: NrdR
Regulator locus tag: BC4581
Regulog: NrdR - Bacillales
Regulator type: Transcription factor
Regulation mode: repressor
Size: 3 genes in 1 operons
Method: comparative genomics reconstruction; positions are relative to the first gene's start codon

Regulated operons:
Operon nrdI-nrdE-nrdF
  Sites: ATACAATATATAGAGA at -65 (score 5.4); GAACAACATATAGAGA at -44 (score 4.2)
  nrdI (BC1353): Ribonucleotide reduction protein NrdI
  nrdE (BC1354): Ribonucleotide reductase of class Ib (aerobic), alpha subunit (EC 1.17.4.1)
  nrdF (BC1355): Ribonucleotide reductase of class Ib (aerobic), beta subunit (EC 1.17.4.1)
